Signaling by Neuroligin
Organism: Homo sapiens
Source: CellPhoneDB v5

Ligand -> receptor pairs (+ joins subunits):
- NLGN4X -> NRXN2 (ligand-receptor; PMID 29100073)
- NLGN4X -> NRXN3 (ligand-receptor; PMID 29100073)
- NLGN4X -> NRXN1 (ligand-receptor; PMID 29100073)
- NLGN1 -> NRXN2 (ligand-receptor; PMID 29100073)
- NLGN1 -> NRXN3 (ligand-receptor; PMID 29100073)
- NLGN1 -> NRXN1 (ligand-receptor; PMID 29100073)
- NLGN4Y -> NRXN2 (ligand-receptor; PMID 29100073)
- NLGN4Y -> NRXN1 (ligand-receptor; PMID 29100073)
- NLGN2 -> NRXN2 (ligand-receptor; PMID 29100073)
- NLGN2 -> NRXN3 (ligand-receptor; PMID 29100073)
- NLGN2 -> NRXN1 (ligand-receptor; PMID 29100073)
- NLGN3 -> PTPRD (ligand-receptor; PMID 29100073, 34966732)
- NLGN3 -> NRXN2 (ligand-receptor; PMID 29100073)
- NLGN3 -> NRXN3 (ligand-receptor; PMID 29100073)
- NLGN3 -> NRXN1 (ligand-receptor; PMID 29100073)

Ligand-side genes: NLGN1 (Neuroligin-1); NLGN2 (Neuroligin-2); NLGN3 (Neuroligin-3); NLGN4X (Neuroligin-4, X-linked); NLGN4Y (Neuroligin-4, Y-linked)
Receptor genes: NRXN1 (Neurexin-1); NRXN2 (Neurexin-2); NRXN3 (Neurexin-3); PTPRD (Receptor-type tyrosine-protein phosphatase delta)